Disease: Thyroid dyshormonogenesis
KEGG disease H00251
Also called: Dyshormogenetic goiter
Category: Endocrine and metabolic disease

Thyroid dyshormonogenesis is a genetically heterogeneous group of inherited disorders in the enzymatic cascade of thyroid hormone synthesis that result in congenital hypothyroidism due to genetic defects in the synthesis of thyroid hormones.

[Genes]
- (TDH1) SLC5A5 (solute carrier family 5 member 5)
- (TDH2A) TPO (thyroid peroxidase)
- (TDH2B/PDS) SLC26A4 (solute carrier family 26 member 4)
- (TDH2B) FOXI1 (forkhead box I1)
- (TDH3) TG (thyroglobulin)
- (TDH4) IYD (iodotyrosine deiodinase)
- (TDH5) DUOXA2 (dual oxidase maturation factor 2)
- (TDH6) DUOX2 (dual oxidase 2)

[Pathways]
- Tyrosine metabolism (hsa00350)
- Thyroid hormone synthesis (hsa04918)

[Networks]
- TRH-TSH-TH signaling (nt06322)

[Drugs]
- Liothyronine sodium

[Subgroups]
- Pendred syndrome (PDS)

[Classification]
- Human diseases in ICD-11 classification > 05 Endocrine, nutritional or metabolic diseases > Endocrine diseases > Disorders of the thyroid gland or thyroid hormones system > 5A00  Hypothyroidism
- Pathway-based classification of diseases > Endocrine system > nt06322  TRH-TSH-TH signaling

[Cross-references]
- ICD-11: 5A00.00
- MeSH: C564766 C563206 C536648 C562769 C562770 C562771 C564608
- OMIM: 274400 274500 274600 274700 274800 274900 607200

[References]
- Avbelj M et al. High prevalence of thyroid peroxidase gene mutations in patients with thyroid dyshormonogenesis. Eur J Endocrinol 156:511-9 (2007) doi:10.1530/EJE-07-0037
- Kumar PG et al. Thyroid dyshormonogenesis. Indian Pediatr 42:1233-5 (2005)
- Park SM and Chatterjee VK. Genetics of congenital hypothyroidism. J Med Genet 42:379-89 (2005) doi:10.1136/jmg.2004.024158
- Fujiwara H et al. Congenital hypothyroidism caused by a mutation in the Na+/I- symporter. Nat Genet 16:124-5 (1997) PMID:9171822 [TDH1]
- Abramowicz MJ et al. Identification of a mutation in the coding sequence of the human thyroid peroxidase gene causing congenital goiter. J Clin Invest 90:1200-4 (1992) PMID:1401057 [TDH2A]
- Yang T et al. Transcriptional control of SLC26A4 is involved in Pendred syndrome and nonsyndromic enlargement of vestibular aqueduct (DFNB4). Am J Hum Genet 80:1055-63 (2007) PMID:17503324 [TDH2B]
- Ieiri T et al. A 3' splice site mutation in the thyroglobulin gene responsible for congenital goiter with hypothyroidism. J Clin Invest 88:1901-5 (1991) PMID:1752952 [TDH3]
- Moreno JC et al. Mutations in the iodotyrosine deiodinase gene and hypothyroidism. N Engl J Med 358:1811-8 (2008) PMID:18434651 [TDH4]
- Zamproni I et al. Biallelic inactivation of the dual oxidase maturation factor 2 (DUOXA2) gene as a novel cause of congenital hypothyroidism. J Clin Endocrinol Metab 93:605-10 (2008) PMID:18042646 [TDH5]
- Moreno JC et al. Inactivating mutations in the gene for thyroid oxidase 2 (THOX2) and congenital hypothyroidism. N Engl J Med 347:95-102 (2002) PMID:12110737 [TDH6]
